5-oxo-L-proline (Saccharomyces cerevisiae): relations recorded in KEGG
The pairs below are inferred automatically from reactions and complexes. Any citations are for those, not for the pair itself.

5-oxo-L-proline is used to produce L-glutamic acid.